# MSHA biogenesis protein MshQ
KEGG ortholog K12287
Symbol: mshQ

[Functional classification]
KEGG Orthology (KO) > Brite Hierarchies > Protein families: signaling and cellular processes > Secretion system
Secretion system > Type II secretion system > MSHA pilus biogenesis protein

[References]
Marsh JW and Taylor RK. Genetic and transcriptional analyses of the Vibrio cholerae mannose-sensitive hemagglutinin type 4 pilus gene locus. J Bacteriol 181:1110-7 (1999) PMID:9973335
